growth hormone secretagogue receptor
KEGG ortholog K04284
Symbol: GHSR

[Pathways]
- cAMP signaling pathway (map04024)
- Neuroactive ligand-receptor interaction (map04080)
- Hormone signaling (map04081)
- map04900 (map04900)
- Growth hormone synthesis, secretion and action (map04935)

[Diseases]
- Growth hormone deficiency (H00254)

[Functional classification]
- KEGG Orthology (KO) > Brite Hierarchies > Protein families: signaling and cellular processes > G protein-coupled receptors
- G protein-coupled receptors > Rhodopsin family > Peptide > Ghrelin

[Genes in model organisms]
- Homo sapiens (human): GHSR
- Mus musculus (house mouse): Ghsr
- Rattus norvegicus (rat): Ghsr
- Danio rerio (zebrafish): ghsrb, 100536357, ghsra

[Cross-references]
- GO: 0001616
- TC: 9.A.14.1.6

[References]
- Howard AD et al. A receptor in pituitary and hypothalamus that functions in growth hormone release. Science 273:974-7 (1996) PMID:8688086
